Fe-Mo cofactor biosynthesis in Clostridium pasteurianum

Class: Cofactor biosynthesis

Member: Nitrogenase iron-molybdenum cofactor biosynthesis protein NifE, gene nifE, UniProt P10996
  Function: This protein may play a role in the biosynthesis of the prosthetic group of nitrogenase (FeMo cofactor).
